sphinganine 1-phosphate(1-) (Homo sapiens): relations recorded in HumanCyc
These relations were computed from reaction records, so a cited paper may support only one of the underlying steps.

sphinganine 1-phosphate(1-) is produced from sphinganine(1+) [PMID 10751414].
sphinganine 1-phosphate(1-) is used to produce O-phosphonatoethanaminium(1-) [PMID 11018465, 14570870]; hexadecanal [PMID 11018465, 14570870, 18558101, 30090628, 30635364].